# pyruvate:oxygen 2-oxidoreductase (phosphorylating)
KEGG reaction R00207

## Equation
Pyruvate + Orthophosphate + Oxygen <=> Acetyl phosphate + Hydrogen peroxide + CO2

## Compounds
- Oxygen (C00007, O2)
- Orthophosphate (C00009, H3PO4)
- CO2 (C00011, CO2)
- Pyruvate (C00022, C3H4O3)
- Hydrogen peroxide (C00027, H2O2)
- Acetyl phosphate (C00227, C2H5O5P)

## Substrate-product pairs
- Pyruvate / Acetyl phosphate (RC02745)
- Oxygen / Hydrogen peroxide (RC02755)

## Pathways
- Pyruvate metabolism (map00620)
- Metabolic pathways (map01100)

## Enzymes
- pyruvate oxidase (EC 1.2.3.3)

## Orthologs
- pyruvate oxidase (spxB, poxL, K00158)

## Cross-references
- RHEA: 20851
